CRIM1 (cysteine rich transmembrane BMP regulator 1 (chordin-like))
Signalling relations curated in SPIKE. Organism: Homo sapiens.

Interacts with: MEGF6 (IP) [PMID 16713569]; PLSCR1 (IP) [PMID 16713569]